SRP14-DT (Homo sapiens): relations recorded in Comparative Toxicogenomics Database

SRP14-DT is affected by aristolochic acid A [PMID 33212167]; deoxynivalenol [PMID 26763390]; doxorubicin [PMID 29803840]; malathion [PMID 37047231]; sodium arsenite [PMID 25879800].